7,8-Dihydromethanopterin
KEGG compound C05927

## Properties
  Formula: C30H43N6O16P
  Exact mass: 774.2473
  Mol weight: 774.67

## Reactions
  5,6,7,8-Tetrahydromethanopterin + NADP+ <=> 7,8-Dihydromethanopterin + H+ + NADPH (R03388, EC 1.5.1.47)
  5,6,7,8-Tetrahydromethanopterin + NAD+ <=> 7,8-Dihydromethanopterin + NADH + H+ (R10332, EC 1.5.1.47)
  5,6,7,8-Tetrahydromethanopterin + Acceptor <=> 7,8-Dihydromethanopterin + Reduced acceptor (R10802, EC 1.5.99.15)

## Pathways
  Folate biosynthesis (map00790)
  Biosynthesis of cofactors (map01240)

## Cross-references
  PubChem: 8215
  ChEBI: 2251
  NIKKAJI: J2.760.657A
